IscR regulon
Delftia acidovorans SPH-1, RegPrecise 3

Biological process: Iron-sulfur cluster biogenesis
Effector: Iron-sulfur cluster redox state
Regulator family: Rrf2
Regulator locus tag: Daci_4000
Regulog: IscR - Comamonadaceae
Regulator type: Transcription factor
Regulation mode: activator (repressor)
Size: 7 genes in 1 operons
Method: comparative genomics reconstruction; positions are relative to the first gene's start codon

Regulated operons:
- iscR-iscS-iscU-iscA-hscB-hscA-fdx. Site: TTACCCGACAAAATTGATGGGGAAT at -192 (score 5.8). Genes: iscR (Daci_4000): Iron-sulfur cluster regulator IscR; iscS (Daci_3999): Cysteine desulfurase (EC 2.8.1.7), IscS subfamily; iscU (Daci_3998): Iron-sulfur cluster assembly scaffold protein IscU; iscA (Daci_3997): Iron binding protein IscA for iron-sulfur cluster assembly; hscB (Daci_3996): Chaperone protein HscB; hscA (Daci_3995): Chaperone protein HscA; fdx (Daci_3994): ferredoxin, 2Fe-2S type, ISC system.
